8-amino-3,8-dideoxy-alpha-D-manno-octulosonate transaminase
Rhea reaction RHEA:46892

Enzyme classification: EC 2.6.1.109, 8-amino-3,8-dideoxy-alpha-D-manno-octulosonate transaminase
Equation: 8-amino-3,8-dideoxy-alpha-D-manno-octulosonate + 2-oxoglutarate = 3,8-dideoxy-8-oxo-alpha-D-manno-octulosonate + L-glutamate
Left side:
- 8-amino-3,8-dideoxy-alpha-D-manno-octulosonate [8-amino-3,8-dideoxy-α-D-manno-oct-2-ulosonic acid zwitterion]: CHEBI:87091; formula C8H15NO7, charge 0; SMILES [NH3+]C[C@@H](O)[C@H]1O[C@@](O)(C(=O)[O-])C[C@@H](O)[C@H]1O
- 2-oxoglutarate [2-oxoglutarate(2−)]: CHEBI:16810; formula C5H4O5, charge -2; SMILES O=C([O-])CCC(=O)C(=O)[O-]
Right side:
- 3,8-dideoxy-8-oxo-alpha-D-manno-octulosonate [(7R)-6-deoxy-D-manno-oct-7-ulosuronate]: CHEBI:87090; formula C8H11O8, charge -1; SMILES O=C[C@@H](O)[C@H]1O[C@@](O)(C(=O)[O-])C[C@@H](O)[C@H]1O
- L-glutamate [L-glutamate(1−)]: CHEBI:29985; formula C5H8NO4, charge -1; SMILES [NH3+][C@@H](CCC(=O)[O-])C(=O)[O-]
Reaction SMILES (left to right): [H][C@]1([C@H](O)C[NH3+])O[C@@](O)(C(=O)[O-])C[C@@H](O)[C@H]1O.O=C([O-])CCC(=O)C(=O)[O-]>>[H][C@]1([C@H](O)C=O)O[C@@](O)(C(=O)[O-])C[C@@H](O)[C@H]1O.[NH3+][C@@H](CCC(=O)[O-])C(=O)[O-]
Status: approved, chemically balanced.
Cross-references: KEGG R11395; MetaCyc RXN-16747

Enzymes curated in Swiss-Prot (1 proteins, 1 organisms):
- Shewanella oneidensis (strain ATCC 700550 / JCM 31522 / CIP 106686 / LMG 19005 / NCIMB 14063 / MR-1): kdnA, 8-amino-3,8-dideoxy-alpha-D-manno-octulosonate transaminase (Q8EEB1; experimental; PMID:23413030)

Literature: PMID:23413030
